Alternative end-joining (a-EJ/MMEJ)
KEGG network element N02063, Homo sapiens
Type: Reference

[Definition]
MRN+CtIP+PARP -> RPA -> POLQ -> APEX2,(ERCC1+ERCC4),FEN1 -> (LIG3+XRCC1),LIG1

[Steps]
1. MRN+CtIP+PARP ((MRE11+RAD50+NBN)+RBBP8+(PARP1, PARP2)) activates RPA (RPA1+RPA2+RPA3+RPA4).
2. RPA activates POLQ.
3. POLQ activates APEX2,(ERCC1+ERCC4),FEN1.
4. APEX2,(ERCC1+ERCC4),FEN1 activates (LIG3+XRCC1),LIG1 ((LIG3+XRCC1), LIG1).

[Genes]
* MRE11; double-strand break repair protein MRE11 isoform 1 (GeneID 4361)
* RAD50; DNA repair protein RAD50 (GeneID 10111)
* NBN; nibrin isoform 1 (GeneID 4683)
* RBBP8; DNA endonuclease RBBP8 isoform a (GeneID 5932)
* PARP1; poly [ADP-ribose] polymerase 1 (GeneID 142)
* PARP2; poly [ADP-ribose] polymerase 2 isoform 1 (GeneID 10038)
* RPA1; replication protein A 70 kDa DNA-binding subunit isoform 1 (GeneID 6117)
* RPA2; replication protein A 32 kDa subunit isoform 1 (GeneID 6118)
* RPA3; replication protein A 14 kDa subunit (GeneID 6119)
* RPA4; replication protein A 30 kDa subunit (GeneID 29935)
* POLQ; DNA polymerase theta (GeneID 10721)
* APEX2; DNA-(apurinic or apyrimidinic site) endonuclease 2 isoform 1 (GeneID 27301)
* ERCC1; DNA excision repair protein ERCC-1 isoform 2 (GeneID 2067)
* ERCC4; DNA repair endonuclease XPF (GeneID 2072)
* FEN1; flap endonuclease 1 (GeneID 2237)
* LIG3; DNA ligase 3 isoform alpha precursor (GeneID 3980)
* XRCC1; DNA repair protein XRCC1 (GeneID 7515)
* LIG1; DNA ligase 1 isoform 1 (GeneID 3978)

[Network maps]
* Double-strand break repair (nt06506)

[Pathways]
* Non-homologous end-joining (hsa03450)

[References]
* Sallmyr A and Tomkinson AE. Repair of DNA double-strand breaks by mammalian alternative end-joining pathways. J Biol Chem 293:10536-10546 (2018) doi:10.1074/jbc.TM117.000375
* Lomov NA et al. The Role of Non-Homologous End Joining and Microhomology-Mediated End Joining in Chromosomal Rearrangements. Biochemistry (Mosc) 90:1468-1483 (2025) doi:10.1134/S0006297925602102
* Mengwasser KE et al. Genetic Screens Reveal FEN1 and APEX2 as BRCA2 Synthetic Lethal Targets. Mol Cell 73:885-899.e6 (2019) doi:10.1016/j.molcel.2018.12.008
